2 p-Coumaroylagmatine <=> Hordatine A
KEGG reaction R12993

Equation
2 p-Coumaroylagmatine <=> Hordatine A

Compounds
- p-Coumaroylagmatine (C04498, C14H20N4O2)
- Hordatine A (C08307, C28H38N8O4)

Pathways
- Biosynthesis of various plant secondary metabolites (map00999)
- Metabolic pathways (map01100)
- Biosynthesis of secondary metabolites (map01110)

Comment
- radical coupling reaction
- incomplete reaction

References
- Nomura T et al. Chromosome arm location of the genes for the biosynthesis of hordatines in barley. Genes Genet Syst 82:455-64 (2007) PMID:18270436
- Ube N et al. Evolutionary changes in defensive specialized metabolism in the genus Hordeum. Phytochemistry 141:1-10 (2017) PMID:28535420
